Pathway figure: A diagram depicting the signaling mechanisms of C2dat1
Paper: Long non-coding RNA C2dat1 regulates CaMKIIδ expression to promote neuronal survival through the NF-κB signaling pathway following cerebral ischemia. Q Xu, et al. Cell Death Dis. 2016 Mar;7(3):e2173. PMC4823958, F7
Possible Homo sapiens genes, matched automatically to the figure's text: BCL2L1, CAMK2D, IKBKG, NFKBIA, NFKB1

Caption: A diagram depicting the signaling mechanisms of C2dat1. I/R-induced C2dat1 upregulates the expression of CAMK2D at the transcriptional level, possibly through direct binding to the CAMK2D gene via the overlapping sequence. The upregulation of CAMK2D led to an increased CaMKIIδ protein expression and enhanced activity (I/R is known to activate CaMKII). The activated CaMKIIδ stimulates IKKα/β protein expression and their phosphorylation at S176/180, which resulted in IκBα degradation and subsequent NF-κB translocation to the nucleus, where it induces the transcription of multiple genes including Bcl-xL to promote cell survival
